MNXR133461: pantoate--beta-alanine ligase (AMP-forming)

Reaction: diphosphate + Pantoylcarbamate + AMP = ATP + (R)-pantoate + carbamate
Not balanced or not checked.
Compounds:
- diphosphate (MNXM11; chebi:33019), HO7P2, charge -3, SMILES [H]OP(=O)([O-])OP(=O)([O-])[O-]
- Pantoylcarbamate (MNXM168830; sabiorkM:22849)
- AMP (MNXM728294; chebi:456215), C10H12N5O7P, charge -2, SMILES NC1=NC=NC2=C1N=CN2[C@@H]1O[C@H](COP(=O)([O-])[O-])[C@@H](O)[C@H]1O
- ATP (MNXM3; chebi:30616), C10H12N5O13P3, charge -4, SMILES NC1=NC=NC2=C1N=CN2[C@@H]1O[C@H](COP(=O)([O-])OP(=O)([O-])OP(=O)([O-])[O-])[C@@H](O)[C@H]1O
- (R)-pantoate (MNXM593; chebi:15980), C6H11O4, charge -1, SMILES CC(C)(CO)[C@@H](O)C(=O)[O-]
- carbamate (MNXM742; chebi:13941), CH2NO2, charge -1, SMILES [H]N([H])C(=O)[O-]
EC numbers: 6.3.2.1 (pantoate--beta-alanine ligase (AMP-forming))

The same reaction in each source database:
- SABIO-RK 7771: ATP + (R)-Pantoate + Carbamate = Diphosphate + AMP + Pantoylcarbamate
